# Tetramisole hydrochloride (USAN)
KEGG drug D06091

[Properties]
* Formula: C11H12N2S. HCl
* Exact mass: 240.0488
* Mol weight: 240.75

[Efficacy]
* Anthelmintic

[Comment]
* Imidazothiazole derivative
* See Levamisole
* Same as: C11337
* Chemical structure group: DG02904

[Cross-references]
* CAS: 5086-74-8
* PubChem: 47207749
* ChEBI: 9496
* LigandBox: D06091
* NIKKAJI: J388.834G
